iAM_Pk459: Glycerophospholipid metabolism
Organism: Plasmodium knowlesi strain H
10 reactions and 7 genes.
The model file names no subsystems; reactions are grouped by the subsystem or pathway that their identifiers have in BiGG, VMH, KEGG or MetaCyc, so a group may be only a fragment of its pathway.

- Glycerophosphoglycerol + H2O => Glycerol 3-phosphate + Glycerol + H+ in the cytosol. Glycerophosphodiester phosphodiesterase (Glycerophosphoglycerol) (EC 3.1.4.46), encoded by PKNH_1351800.
- Dihydroxyacetone phosphate + H+ + NADH <=> Glycerol 3-phosphate + NAD+ in the cytosol. Glycerol 3 phosphate dehydrogenase  NAD (EC 1.1.1.8, 1.1.1.94), encoded by PKNH_0912300 or PKNH_1435700.
- Dihydroxyacetone phosphate + H+ + NADH <=> Glycerol 3-phosphate + NAD+ in the chloroplast. Glycerol-3-phosphate dehydrogenase (NAD) (EC 1.1.1.8, 1.1.1.94), encoded by PKNH_0912300 or PKNH_1435700.
- Sn-Glycero-3-phosphocholine + H2O => Choline + Glycerol 3-phosphate + H+ in the cytosol. Glycerophosphodiester phosphodiesterase (Glycerophosphocholine) (EC 3.1.4.46, 3.1.4.2), encoded by PKNH_1351800.
- ATP + Choline => ADP + Choline phosphate + H+ in the cytosol. Choline kinase (EC 2.7.1.32), encoded by PKNH_1356300.
- Choline phosphate + CTP + H+ => CDPcholine + Diphosphate in the cytosol. Choline phosphate cytididyltransferase (EC 2.7.7.15), encoded by PKNH_1417300.
- Sn-Glycero-3-phosphoethanolamine + H2O => Ethanolamine + Glycerol 3-phosphate + H+ in the cytosol. Glycerophosphodiester phosphodiesterase (Glycerophosphoethanolamine) (EC 3.1.4.46, 3.1.4.2), encoded by PKNH_1351800.
- ATP + Ethanolamine => ADP + Ethanolamine phosphate + H+ in the cytosol. Ethanolamine kinase (EC 2.7.1.82), encoded by PKNH_0922400.
- CTP + Ethanolamine phosphate + H+ => CDPethanolamine + Diphosphate in the cytosol. Phosphoethanolamine cytidyltransferase (EC 2.7.7.14), encoded by PKNH_1253200.
- H+ + L-Serine => CO2 + Ethanolamine in the cytosol. Serine decarboxylase (EC 4.1.1), no gene assigned.

Genes: PKNH_0922400, PKNH_1351800, PKNH_1417300, PKNH_1356300, PKNH_0912300, PKNH_1435700, PKNH_1253200